Organism: Micrococcus luteus (strain ATCC 4698 / DSM 20030 / JCM 1464 / CCM 169 / CCUG 5858 / IAM 1056 / NBRC 3333 / NCIMB 9278 / NCTC 2665 / VKM Ac-2230) (Micrococcus lysodeikticus)

Sub-pathway: L-seryl-tRNA(Sec) from L-serine and tRNA(Sec)
Step 1 of 1: Serine--tRNA ligase, gene serS (Mlut_01150), UniProt C5C878, EC 6.1.1.11
  tRNA(Ser) + L-serine + ATP = L-seryl-tRNA(Ser) + AMP + diphosphate + H(+) [RHEA:12292]
  tRNA(Sec) + L-serine + ATP = L-seryl-tRNA(Sec) + AMP + diphosphate + H(+) [RHEA:42580]
  Location: Cytoplasm
  Function: Catalyzes the attachment of serine to tRNA(Ser). Is also able to aminoacylate tRNA(Sec) with serine, to form the misacylated tRNA L-seryl-tRNA(Sec), which will be further converted into selenocysteinyl-tRNA(Sec).
  Evidence for the pathway: by sequence model

Pathway: selenocysteinyl-tRNA(Sec) biosynthesis (aminoacyl-trna biosynthesis) in Micrococcus luteus (strain ATCC 4698 / DSM 20030 / JCM 1464 / CCM 169 / CCUG 5858 / IAM 1056 / NBRC 3333 / NCIMB 9278 / NCTC 2665 / VKM Ac-2230) (Micrococcus lysodeikticus).
